Hoxd13 (homeobox D13)
Mus musculus, TRRUST v2

Content: regulatory links found by sentence-based text mining and checked by hand

Activated targets (1):
- Bmp4 (bone morphogenetic protein 4): PMID 12771139

Targets, direction not stated (1):
- Runx2 (runt related transcription factor 2): PMID 20458143
